# The 5 TMS YgjV (YgjV) Family (TC 9.B.221)

Transporter Classification Database family. Class 9: Incompletely Characterized Transport Systems; subclass 9.B: Putative transport proteins.

The 5 TMS YgjV (YgjV) Family The YgjV family of unknown function consists of numerous proteins including the E. coli YgjV protein of 5 established TMSs (Drew et al. 2002). It may be distantly related to a viral protein of 290 aas and 7 - 9 TMSs (TC# 9.B.221.3.1).